TPTE2 (Homo sapiens): relations recorded in Recon X
These relations were computed from reaction records, so a cited paper may support only one of the underlying steps.

TPTE2 catalyses a step that follows the step catalysed by PI4KB [PMID 7556092, 9043658, 9211928, 9367831, 10358929, 11493657]; PIK3C2A [PMID 7556092, 9043658, 9211928, 9367831, 10358929, 11493657]; PIK3C2B [PMID 7556092, 9043658, 9211928, 9367831, 10358929, 11493657]; PIK3C2G [PMID 7556092, 9043658, 9211928, 9367831, 10358929, 11493657]; PIP4K2A [PMID 2538472, 7556092, 9211928, 9367159, 9367831, 10231032 and 2 more]; PIP4K2B [PMID 7556092, 9211928, 9367831, 10231032, 10358929, 11493657]; PIP4K2C [PMID 7556092, 9211928, 9367831, 10231032, 10358929, 11493657]; PLD1 [PMID 3135804, 7556092, 9367831].
TPTE2 catalyses a step that precedes the step catalysed by PI4KB [PMID 7556092, 9043658, 9211928, 9367831, 10358929, 11493657]; PIK3C2A [PMID 7556092, 9043658, 9211928, 9367831, 10358929, 11493657]; PIK3C2B [PMID 7556092, 9043658, 9211928, 9367831, 9830063, 10358929 and 1 more]; PIK3C2G [PMID 7556092, 9043658, 9211928, 9367831, 10358929, 11493657]; PIP4K2A [PMID 7556092, 9211928, 9367831, 10231032, 10358929, 11493657]; PIP4K2B [PMID 7556092, 9211928, 9367831, 10231032, 10358929, 11493657]; PIP4K2C [PMID 7556092, 9211928, 9367831, 10231032, 10358929, 11493657]; PLD1 [PMID 3135804, 7556092, 9367831].
TPTE2 controls consumption of 1-phosphatidyl-1D-myo-inositol 3,4,5-trisphosphate(7-) [PMID 7556092]; 1-phosphatidyl-1D-myo-inositol 3,5-bisphosphate(5-) [PMID 7556092]; 1-phosphatidyl-1D-myo-inositol 5-phosphate(3-) [PMID 7556092, 9367831]; 1-phosphatidyl-1D-myo-inositol(1-) [PMID 7556092, 9367831].
TPTE2 controls production of 1-phosphatidyl-1D-myo-inositol 3,4,5-trisphosphate(7-) [PMID 7556092]; 1-phosphatidyl-1D-myo-inositol 3,5-bisphosphate(5-) [PMID 7556092]; 1-phosphatidyl-1D-myo-inositol 5-phosphate(3-) [PMID 7556092, 9367831]; 1-phosphatidyl-1D-myo-inositol(1-) [PMID 7556092, 9367831].